# 1,8-Cineole
KEGG compound C09844
Also called: 1,8-Cineol; Eucalyptol; 1,3,3-Trimethyl-2-oxabicyclo[2.2.2]octane

## Properties
* Formula: C10H18O
* Exact mass: 154.1358
* Mol weight: 154.25

## Reactions
* (-)-alpha-Terpineol <=> 1,8-Cineole (R06422, EC 4.2.3.108)
* 1,8-Cineole + Reduced flavodoxin + Oxygen <=> 6-endo-Hydroxycineole + Oxidized flavodoxin + H2O (R08784, EC 1.14.14.133, 1.14.13.156)
* Geranyl diphosphate + H2O <=> 1,8-Cineole + Diphosphate (R09964, EC 4.2.3.108)
* 1,8-Cineole + [Reduced NADPH---hemoprotein reductase] + Oxygen <=> 2-exo-Hydroxy-1,8-cineole + [Oxidized NADPH---hemoprotein reductase] + H2O (R10076, EC 1.14.14.56, 1.14.13.157)

## Pathways
* Monoterpenoid biosynthesis (map00902)
* Biosynthesis of secondary metabolites (map01110)
* Inflammatory mediator regulation of TRP channels (map04750)

## Classification
* Lipids > PR  Prenol lipids > PR01 Isoprenoids > PR0102 C10 isoprenoids (monoterpenes) > PR010209 Menthane monoterpenoids
* Phytochemical compounds > Terpenoids > Monoterpenoids (C10) > Cyclic monoterpenes

## Comment
* Same as: D04115

## Cross-references
* CAS: 470-82-6
* PubChem: 12031
* LIPIDMAPS: LMPR0102090019
* KNApSAcK: C00000136
* PDB-CCD: CNL[PDBj]
* NIKKAJI: J3.281F
